erythropoietin mediated neuroprotection through nf-kb
Signed pathway graph from BioCarta. Organism: Homo sapiens.

HIF-1-alpha/ARNT/CREB/p300/JAB1/c-JUN activates transcription of (+) EPO; glycolytic enzymes; CDKN1A
response to hypoxia activates transcription of (+) EPO; glycolytic enzymes; CDKN1A
I-kappa-B-alpha/RELA/p50/ubiquitin promotes (+) protein ubiquitination (process); degradation (process)
RELA/p50 activates or gives rise to (+) RELA/p50
RELA/p50 activates transcription of (+) SOD2
RELA/p50 promotes (+) degradation (process)
SOD2 activates or gives rise to (+) ROS
EPO/EPO R/EPO R/JAK2/JAK2 is a complex of EPO, EPO R/EPO R/JAK2/JAK2
EPO/EPO R/EPO R/JAK2/JAK2 promotes (+) protein ubiquitination (process)
p50/RELA/I-kappa-B-alpha promotes (+) protein ubiquitination (process)

Genes (6): ARNT, CDKN1A, EPO, JAK2, RELA, SOD2